KAT6A: pathway-derived functional interactions
Reactome functional interaction network. Organism: Homo sapiens.

- KAT6A is acted on by [expression control] EP300, JUND, KAT2A, TAF1.
- KAT6A is functionally linked, without direction, to [catalysis, inhibition] AKT1.
- KAT6A is functionally linked, without direction, to [same complex, shared input] NCOA2, PML, TP53.
- KAT6A is functionally linked, without direction, to [same complex] BRPF1, ING5, MEAF6.